KCNIP3: pathway-derived functional interactions
Reactome functional interaction network. Organism: Homo sapiens.

- KCNIP3 inhibits (-) and is acted on by [activation, inhibition] FOS, JUN, POLR2.
- KCNIP3 is acted on by [activation] CREM.
- KCNIP3 is functionally linked, without direction, to [same complex] KCND1, KCND2, KCND3.